KLF17 (Homo sapiens): relations recorded in Comparative Toxicogenomics Database

KLF17 is affected by Arsenic [PMID 25304211]; Resveratrol [PMID 23557933]; benzo[a]pyrene [PMID 27901495]; bis(2-ethylhexyl) phthalate [PMID 31163220]; bisphenol A [PMID 31601247]; fenfluramine [PMID 22140631]; fonofos [PMID 22847954]; fulvestrant [PMID 31601247]; parathion [PMID 22847954]; terbufos [PMID 22847954].